Outer membrane protein assembly factor BamE (bamE, b2617, UniProt P0A937)

Organism: Escherichia coli K-12 MG1655
General function: response to antibiotic
Specific function: Part of the outer membrane protein assembly complex, which is involved in assembly and insertion of beta-barrel proteins into the outer membrane. Nonessential member of the complex that stabilizes the interaction between the essential proteins BamA and BamD. May modulate the conformation of BamA, likely through interactions with BamD.

Gene Ontology
Function: Gram-negative-bacterium-type cell outer membrane assembly; identical protein binding; integral component of cell outer membrane; membrane; protein binding, bridging; protein insertion into membrane; response to antibiotic